NatB
Type: complex
Organism: Homo sapiens
Identifier: SIGNOR-C416
Members: NAA20, NAA25

Curated causal relations that act on it:
NAA20 (N-alpha-acetyltransferase 20) is a component of NatB (complex).
  Evidence (PMID 18570629; Homo sapiens): In the present study we present the components of hNatB (human NatB complex). It consists of the Nat3p homologue hNAT3 (human N-acetyltransferase 3) and the Mdm20p homologue hMDM20 (human mitochondrial distribution and morphology 20). They form a stable complex and in vitro display sequence-specific N(alpha)-acetyltransferase activity on a peptide with the N-terminus Met-Asp-.

NAA25 (N-alpha-acetyltransferase 25, NatB auxiliary subunit) is a component of NatB (complex).
  Evidence (PMID 18570629; Homo sapiens): In the present study we present the components of hNatB (human NatB complex). It consists of the Nat3p homologue hNAT3 (human N-acetyltransferase 3) and the Mdm20p homologue hMDM20 (human mitochondrial distribution and morphology 20). They form a stable complex and in vitro display sequence-specific N(alpha)-acetyltransferase activity on a peptide with the N-terminus Met-Asp-.